Mitochondrial Beta-Oxidation of Medium Chain Saturated Fatty Acids
Source: PathBank, through Pathway Commons. Organism: Homo sapiens.
Genes (10): ACAA2, ACADL, ACADM, ACSM1, ECHS1, HADH, HADHA, HADHB, HSD17B10, SLC25A20
Small molecules (22): (S)-3-hydroxydecanoyl-CoA; (S)-3-hydroxylauroyl-CoA; (S)-3-hydroxyoctanoyl-CoA; 3-oxodecanoyl-CoA; 3-oxolauroyl-CoA; 3-oxooctanoyl-CoA; Coenzyme A; NAD(+); NADH; acetyl-CoA; adenosine 5'-monophosphate; decanoyl-CoA; dodecanoic acid; flavoprotein; hexanoyl-CoA; hydron; lauroyl-CoA; octanoyl-CoA; trans-dec-2-enoyl-CoA; trans-dodec-2-enoyl-CoA(4-); trans-oct-2-enoyl-CoA; water
These relations were computed from reaction records, so a cited paper may support only one of the underlying steps.

Binary relations derived from the pathway's reactions:
- ACAA2 catalyses a step that precedes the step catalysed by ACADL [PMID 1047780, 4721607, 7775433, 7923814, 8241273, 8973539 and 7 more]; ACADM [PMID 1047780, 1730577, 1912723, 2565344, 3035565, 7318031 and 23 more]; ACSM1 [PMID 3297476, 4721607, 7649996, 7775433, 7923814, 8241273 and 12 more]; HADHA [PMID 1550553, 4721607, 8241273]; HADHB [PMID 1550553, 3597357, 4062874, 4721607, 7649996, 7775433 and 18 more]; HADH, HSD17B10 [PMID 7567999, 7649996, 7775433, 7846063, 7923814, 7946524 and 13 more].
- ACADL catalyses a step that precedes the step catalysed by ACADM [PMID 1047780, 1730577, 1912723, 2565344, 3035565, 7318031 and 15 more]; ECHS1 [PMID 1047780, 1540149, 1730577, 1912723, 7318031, 7775433 and 13 more]; HADHA [PMID 1540149, 1550553, 13295225]; HADHB [PMID 1047780, 1540149, 1550553, 7775433, 7923814, 8973539 and 10 more].
- ACADM catalyses a step that precedes the step catalysed by ACADL [PMID 1047780, 8973539, 9469587, 9819701, 10407780, 11135616 and 1 more]; ECHS1 [PMID 1047780, 2565344, 3035565, 3597357, 7558027, 7698750 and 19 more]; HADHA; HADHB [PMID 1047780, 2565344, 3035565, 3597357, 4062874, 7558027 and 25 more].
- ACSM1 catalyses a step that precedes the step catalysed by ACAA2 [PMID 3297476, 11470804, 20195903, 20490924]; ACADL, HADHA, HADHB; ACADM [PMID 2565344, 3297476, 11470804].
- ECHS1 catalyses a step that precedes the step catalysed by HADHA [PMID 1121275]; HADHB [PMID 3597357, 4062874, 7558027, 7649996, 7775433, 7846063 and 20 more]; HADH [PMID 1121275, 2817332, 4452359, 6137188, 7558027, 7567999 and 27 more]; HSD17B10 [PMID 1121275, 4452359, 6137188, 7558027, 7567999, 7649996 and 26 more].
- HADH catalyses a step that precedes the step catalysed by ACAA2 [PMID 2817332, 3597357, 4062874, 7567999, 7649996, 7775433 and 21 more]; ECHS1 [PMID 1730577, 1912723, 4452359, 6137188, 7318031, 7558027 and 27 more]; HADHA [PMID 1550553, 8687463]; HADHB [PMID 1550553, 2817332, 3597357, 4062874, 7558027, 7567999 and 27 more]; HSD17B10 [PMID 4452359, 6137188, 7567999, 7834997, 8962082, 11750882].
- HADHA catalyses a step that precedes the step catalysed by ACAA2 [PMID 1550553, 4721607, 8241273, 18371312]; ACADL [PMID 1540149, 1550553, 13295225, 19737925]; ACADM [PMID 1550553, 3597357, 13295225]; ACSM1 [PMID 10434065, 11470804, 12616642, 19737925]; ECHS1; HADH [PMID 2817332, 10231530]; HSD17B10 [PMID 9553139].
- HADHB catalyses a step that precedes the step catalysed by ACAA2 [PMID 1550553, 3597357, 4062874, 4721607, 7649996, 7775433 and 17 more]; ACADL [PMID 1047780, 1540149, 1550553, 7775433, 7923814, 8973539 and 9 more]; ACADM [PMID 1047780, 1550553, 1730577, 2565344, 3035565, 3597357 and 23 more]; ACSM1 [PMID 3297476, 7649996, 7775433, 7923814, 9469587, 9568246 and 11 more]; ECHS1 [PMID 1730577, 3597357, 4062874, 7558027, 7649996, 7775433 and 20 more]; HADH [PMID 7558027, 7567999, 7649996, 7775433, 7846063, 7923814 and 20 more]; HSD17B10 [PMID 7558027, 7567999, 7649996, 7775433, 7846063, 7923814 and 19 more].
- HSD17B10 catalyses a step that precedes the step catalysed by ACAA2 [PMID 7567999, 7649996, 7775433, 7846063, 7923814, 7946524 and 15 more]; ECHS1 [PMID 4452359, 6137188, 7558027, 7567999, 7649996, 7775433 and 23 more]; HADHA; HADHB [PMID 7558027, 7567999, 7649996, 7775433, 7846063, 7923814 and 20 more]; HADH [PMID 4452359, 6137188, 7567999, 7834997, 8962082, 11750882].
- Each of trans-dec-2-enoyl-CoA, trans-oct-2-enoyl-CoA, trans-dodec-2-enoyl-CoA(4-) is consumed under control of ECHS1 [PMID 13295248]; HADHA, HADHB.
- Coenzyme A is consumed under control of ACAA2, ACSM1, HADHA, HADHB.
- Each of acetyl-CoA, hexanoyl-CoA is consumed under control of ACAA2, HADHA, HADHB.
- water is consumed under control of ECHS1, HADHA, HADHB.
- Each of hydron, NAD(+), NADH is consumed under control of HADH, HADHA, HADHB, HSD17B10.
- lauroyl-CoA is consumed under control of ACADM.
- octanoyl-CoA is consumed under control of ACAA2, ACADL, HADHA, HADHB.
- (S)-3-hydroxylauroyl-CoA is consumed under control of ECHS1, HADHA, HADHB; HADH [PMID 8687463].
- 3-oxolauroyl-CoA is consumed under control of HADHA, HADHB [PMID 1550553]; HADH.
- Each of 3-oxooctanoyl-CoA, 3-oxodecanoyl-CoA is consumed under control of ACAA2, HADH, HSD17B10; HADHA, HADHB [PMID 1550553].
- Each of (S)-3-hydroxydecanoyl-CoA, (S)-3-hydroxyoctanoyl-CoA is consumed under control of ECHS1, HADHA, HADHB, HSD17B10; HADH [PMID 8687463].
- decanoyl-CoA is consumed under control of ACAA2, HADHA, HADHB; ACADM [PMID 3597357, 13295225].
- dodecanoic acid is consumed under control of ACSM1.
- trans-dec-2-enoyl-CoA is used to produce (S)-3-hydroxydecanoyl-CoA [PMID 13295248].
- Coenzyme A is used to produce acetyl-CoA, adenosine 5'-monophosphate, hexanoyl-CoA, lauroyl-CoA, octanoyl-CoA.
- acetyl-CoA is used to produce 3-oxodecanoyl-CoA, 3-oxolauroyl-CoA, 3-oxooctanoyl-CoA, Coenzyme A.
- water is used to produce (S)-3-hydroxydecanoyl-CoA, (S)-3-hydroxylauroyl-CoA, (S)-3-hydroxyoctanoyl-CoA.
- Each of hydron, NADH is used to produce (S)-3-hydroxydecanoyl-CoA, (S)-3-hydroxylauroyl-CoA, (S)-3-hydroxyoctanoyl-CoA, NAD(+).
- lauroyl-CoA is used to produce trans-dodec-2-enoyl-CoA(4-).
- octanoyl-CoA is used to produce 3-oxodecanoyl-CoA, Coenzyme A; trans-oct-2-enoyl-CoA [PMID 3597357, 13295225].
- NAD(+) is used to produce 3-oxodecanoyl-CoA, 3-oxolauroyl-CoA, 3-oxooctanoyl-CoA, NADH, hydron.
- trans-oct-2-enoyl-CoA is used to produce (S)-3-hydroxyoctanoyl-CoA [PMID 8012501, 8188243, 13295248].
- hexanoyl-CoA is used to produce 3-oxooctanoyl-CoA, Coenzyme A.
- (S)-3-hydroxylauroyl-CoA is used to produce NADH, hydron, water; 3-oxolauroyl-CoA [PMID 1550553, 1651711, 7150615, 8188243, 8687463, 9553139 and 2 more]; trans-dodec-2-enoyl-CoA(4-) [PMID 8012501, 8188243].
- 3-oxolauroyl-CoA is used to produce NAD(+); (S)-3-hydroxylauroyl-CoA [PMID 1550553, 1651711, 7150615, 8188243, 8687463, 9553139 and 2 more].
- 3-oxooctanoyl-CoA is used to produce (S)-3-hydroxyoctanoyl-CoA, NAD(+), acetyl-CoA; hexanoyl-CoA [PMID 1121274, 1679347, 3194209, 6378901, 8241273].
- (S)-3-hydroxydecanoyl-CoA is used to produce NADH, hydron, trans-dec-2-enoyl-CoA, water; 3-oxodecanoyl-CoA [PMID 1550553, 1651711, 7150615, 8188243, 8687463, 9553139 and 2 more].
- decanoyl-CoA is used to produce trans-dec-2-enoyl-CoA [PMID 3597357, 13295225]; 3-oxolauroyl-CoA, Coenzyme A.
- 3-oxodecanoyl-CoA is used to produce NAD(+), acetyl-CoA; octanoyl-CoA [PMID 1550553]; (S)-3-hydroxydecanoyl-CoA [PMID 1550553, 1651711, 7150615, 8188243, 8687463, 9553139 and 2 more].
- (S)-3-hydroxyoctanoyl-CoA is used to produce NADH, hydron, trans-oct-2-enoyl-CoA, water; 3-oxooctanoyl-CoA [PMID 1550553, 1651711, 7150615, 8188243, 8687463, 9553139 and 2 more].
- dodecanoic acid is used to produce adenosine 5'-monophosphate, lauroyl-CoA.
- trans-dodec-2-enoyl-CoA(4-) is used to produce (S)-3-hydroxylauroyl-CoA [PMID 8012501, 8188243, 13295248].
- ACAA2 controls production of 3-oxodecanoyl-CoA, 3-oxolauroyl-CoA, 3-oxooctanoyl-CoA, Coenzyme A, acetyl-CoA, hexanoyl-CoA, octanoyl-CoA.
- ACADL controls production of trans-oct-2-enoyl-CoA.
- ACADM controls production of trans-dec-2-enoyl-CoA [PMID 3597357, 13295225]; trans-dodec-2-enoyl-CoA(4-).
- ACSM1 controls production of lauroyl-CoA; adenosine 5'-monophosphate [PMID 3297476, 11470804].
- ECHS1 controls production of trans-dec-2-enoyl-CoA, trans-dodec-2-enoyl-CoA(4-), trans-oct-2-enoyl-CoA, water; (S)-3-hydroxylauroyl-CoA [PMID 1730577, 13295248]; (S)-3-hydroxydecanoyl-CoA [PMID 1730577, 1912723, 7318031, 13295248]; (S)-3-hydroxyoctanoyl-CoA [PMID 13295248].
- HADH controls production of (S)-3-hydroxydecanoyl-CoA, (S)-3-hydroxylauroyl-CoA, (S)-3-hydroxyoctanoyl-CoA, NAD(+), NADH, hydron; 3-oxodecanoyl-CoA, 3-oxolauroyl-CoA, 3-oxooctanoyl-CoA [PMID 8687463].
- Each of HADHA, HADHB controls production of (S)-3-hydroxydecanoyl-CoA, (S)-3-hydroxylauroyl-CoA, (S)-3-hydroxyoctanoyl-CoA, 3-oxodecanoyl-CoA, 3-oxolauroyl-CoA, 3-oxooctanoyl-CoA, Coenzyme A, NAD(+), NADH, acetyl-CoA, hexanoyl-CoA, hydron, trans-dec-2-enoyl-CoA, trans-dodec-2-enoyl-CoA(4-), trans-oct-2-enoyl-CoA, water; octanoyl-CoA [PMID 1550553].
- HSD17B10 controls production of (S)-3-hydroxydecanoyl-CoA, (S)-3-hydroxyoctanoyl-CoA, 3-oxodecanoyl-CoA, 3-oxooctanoyl-CoA, NAD(+), NADH, hydron.
- trans-dec-2-enoyl-CoA reacts with water.
- Coenzyme A reacts with 3-oxodecanoyl-CoA, 3-oxooctanoyl-CoA, dodecanoic acid.
- acetyl-CoA reacts with decanoyl-CoA, hexanoyl-CoA, octanoyl-CoA.
- water reacts with trans-dodec-2-enoyl-CoA(4-), trans-oct-2-enoyl-CoA.
- hydron reacts with 3-oxodecanoyl-CoA, 3-oxolauroyl-CoA, 3-oxooctanoyl-CoA, NADH.
- NAD(+) reacts with (S)-3-hydroxydecanoyl-CoA, (S)-3-hydroxylauroyl-CoA, (S)-3-hydroxyoctanoyl-CoA.
- NADH reacts with 3-oxodecanoyl-CoA, 3-oxolauroyl-CoA, 3-oxooctanoyl-CoA.
- Each of ACADL, ACADM controls transport of the chemical flavoprotein.
- SLC25A20 controls transport of the chemical dodecanoic acid.
- Found in complexes with one another: HADHA, HADHB [PMID 8163672, 14681455, 29915090].